Caption: Scheme for a multiprotein complex involved in the TGF-β-JNK signaling pathway and neuronal migration. Scaffold proteins POSH and WDR62 organized a protein complex, including RAC1, TAK1, MKK4/7, and JNK2. This complex can be activated by TGF-β, leading to the activation of JNK2 and neuronal migration during brain development.
Paper: Understanding How the Growth Factor TGF-β Pathway and the Microcephaly-associated Protein WDR62 Are Involved in Neuronal Migration during Brain Development♦. J Biol Chem. 2016 May 27;291(22):11476-11476. PMC4882419, F1
Pathway figure: Understanding How the Growth Factor TGFB Pathway and the Microcephaly-associated Protein WDR62 Are Involved in Neuronal Migration during Brain Development♦
